GRB2-associated-binding protein 1 (GAB1, UniProt Q13480)

Organism: Homo sapiens

Function:
Adapter protein that plays a role in intracellular signaling cascades triggered by activated receptor-type kinases. Plays a role in FGFR1 signaling. Probably involved in signaling by the epidermal growth factor receptor (EGFR) and the insulin receptor (INSR).

Regulation:
Epidermal growth factor receptor activates (+) GRB2-associated-binding protein 1
GRB2-associated-binding protein 1 activates (+) PI3K complex